Automatic matches of the figure's words to Homo sapiens gene names (unchecked): CREB3L4, ATF1, CREM, BDNF, ATF2, CREB1, FOS, CREB5, CA2, CAMK1G, CAMK1D, CREB3L2, CREB3, CREB3L3, NTRK2, CAMK1, CAMK2A, CAMK4, CREB3L1, CAMK2G, CAMK2B, CAMK2D

Caption: Activity-dependent gene expression in neurons. In response to membrane depolarization and neurotransmitters, an influx of calcium occurs through ligand- and voltage-gated ion channels, resulting in a rise of intracellular calcium levels. This activates both Ras-MAPK and calcium/calmodulin-dependent protein kinase IV (CaMK IV) pathways leading to the phosphorylation of CREB (pCREB). Within the nucleus, pCREB activates the transcription of their target genes, including bdnf and c-fos. BDNF protein is synthesized from their transcripts and released extracellularly. By binding to TrkB receptors, BDNF can augment the Ras-MAPK pathway, causing further phosphorylation of CREB.
Paper: Cochlear Implants Stimulate Activity-Dependent CREB Pathway in the Deaf Auditory Cortex: Implications for Molecular Plasticity Induced by Neural Prosthetic Devices. Justin Tan, et al. Cereb Cortex. 2008 Aug;18(8):1799-1813. PMC2790391, F1
Pathway figure: Activity-dependent gene expression in neurons
